Reactions and enzymes of one metabolic pathway
1. D-xylose + NAD+ = D-xylonolactone + NADH + H+
   enzyme: aldose 1-dehydrogenase (NAD+) (EC 1.1.1.121); D-threo-aldose 1-dehydrogenase (EC 1.1.1.122) [Homo sapiens HSD17B14; Mus musculus Hsd17b14]; D-xylose 1-dehydrogenase (EC 1.1.1.175); D-xylose 1-dehydrogenase (NADP+, D-xylono-1,5-lactone-forming) (EC 1.1.1.179) [Homo sapiens DHDH; Mus musculus Dhdh]; inositol 2-dehydrogenase (EC 1.1.1.18) [Bacillus subtilis subsp. subtilis str. 168 iolG]; aldose 1-dehydrogenase [NAD(P)+] (EC 1.1.1.359); L-arabinose 1-dehydrogenase [NAD(P)+] (EC 1.1.1.376); D-xylose 1-dehydrogenase (NADP+, D-xylono-1,4-lactone-forming) (EC 1.1.1.424); glucose 1-dehydrogenase [NAD(P)+] (EC 1.1.1.47) [Homo sapiens H6PD; Mus musculus H6pd; Escherichia coli K-12 ygfF; Bacillus subtilis subsp. subtilis str. 168 ycdF, gdh]
   note: natural substrates
   ids: KEGG R01429; MetaCyc D-XYLOSE-1-DEHYDROGENASE-RXN,RXN-14641_WOP; SABIO-RK 1614; BRENDA BR29235,BS451059
2. D-xylose + NADP+ = D-xylono-1,5-lactone + NADPH + H+
   enzyme: D-xylose 1-dehydrogenase (NADP+, D-xylono-1,5-lactone-forming) (EC 1.1.1.179) [Homo sapiens DHDH; Mus musculus Dhdh]; aldose 1-dehydrogenase [NAD(P)+] (EC 1.1.1.359); L-arabinose 1-dehydrogenase [NAD(P)+] (EC 1.1.1.376); D-arabinose 1-dehydrogenase (NADP+) (EC 1.1.1.427); glucose 1-dehydrogenase [NAD(P)+] (EC 1.1.1.47) [Homo sapiens H6PD; Mus musculus H6pd; Escherichia coli K-12 ygfF; Bacillus subtilis subsp. subtilis str. 168 ycdF, gdh]
   note: natural substrates
   ids: KEGG R01430; MetaCyc D-XYLOSE-1-DEHYDROGENASE-NADP+-RXN,RXN-14641; SABIO-RK 1615; BRENDA BR29238
3. 2-Dehydro-3-deoxy-D-pentonate = pyruvate + glycolaldehyde
   enzyme: 2-dehydro-3-deoxy-L-pentonate aldolase (EC 4.1.2.18); 2-dehydro-3-deoxy-D-pentonate aldolase (EC 4.1.2.28) [Escherichia coli K-12 yagE, yjhH]; L-threo-3-deoxy-hexylosonate aldolase (EC 4.1.2.54); 2-dehydro-3-deoxy-phosphogluconate/2-dehydro-3-deoxy-6-phosphogalactonate aldolase (EC 4.1.2.55); 4-hydroxy-2-oxovalerate aldolase (EC 4.1.3.39) [Escherichia coli K-12 mhpE]
   note: natural substrates
   ids: KEGG R01782; MetaCyc 4.1.2.28-RXN; SABIO-RK 15398,1875; BRENDA BR360
4. acetyl-CoA + glyoxylate + H2O = (S)-malate + CoA
   enzyme: malate synthase (EC 2.3.3.9) [Homo sapiens CLYBL; Mus musculus Clybl; Saccharomyces cerevisiae S288C MLS1, DAL7; Escherichia coli K-12 aceB, glcB; Arabidopsis thaliana MLS]; isocitrate lyase (EC 4.1.3.1) [Saccharomyces cerevisiae S288C ICL1; Escherichia coli K-12 aceA; Arabidopsis thaliana ICL]
   note: natural substrates
   ids: KEGG R00472; MetaCyc MALSYN-RXN; SABIO-RK 152; BRENDA BR47548,BS381320
5. glycolaldehyde + oxidized electron carrier = glycolate + reduced two electron carrier + H+
   enzyme:  (EC 1.2.99)
   note: natural substrates, generic
   ids: MetaCyc RXN-14642
6. D-xylono-1,5-lactone + H2O = D-xylonate
   enzyme: xylono-1,5-lactonase (EC 3.1.1.110)
   note: natural substrates
   ids: KEGG R02427; MetaCyc RXN-12246; BRENDA BR52929
7. glycolate + NAD+ = glyoxylate + NADH + H+
   enzyme: glyoxylate reductase (EC 1.1.1.26) [Saccharomyces cerevisiae S288C GOR1]; L-lactate dehydrogenase (EC 1.1.1.27) [Homo sapiens LDHAL6A, LDHAL6B, LDHA, LDHB, LDHC; Mus musculus Ldha, Ldhb, Ldhc; Bacillus subtilis subsp. subtilis str. 168 ldh]; D-lactate dehydrogenase (EC 1.1.1.28) [Escherichia coli K-12 ldhA]; glycerate dehydrogenase (EC 1.1.1.29) [Arabidopsis thaliana HPR]; glyoxylate reductase (NADP+) (EC 1.1.1.79) [Homo sapiens GRHPR; Mus musculus Grhpr; Saccharomyces cerevisiae S288C GOR1; Escherichia coli K-12 ghrA, ghrB; Arabidopsis thaliana GLYR1, GLYR2, HPR2, HPR3]; glycerol-3-phosphate dehydrogenase (NAD+) (EC 1.1.1.8) [Homo sapiens GPD1L, GPD1; Mus musculus Gpd1l, Gpd1; Saccharomyces cerevisiae S288C GPD1, GPD2; Arabidopsis thaliana DHAPRD, GLY1, At3g07690, GPDHC1]; hydroxypyruvate reductase (EC 1.1.1.81) [Homo sapiens GRHPR; Mus musculus Grhpr; Saccharomyces cerevisiae S288C GOR1; Escherichia coli K-12 ghrA, ghrB; Arabidopsis thaliana HPR2, HPR3]; oxaloglycolate reductase (decarboxylating) (EC 1.1.1.92); glycolate dehydrogenase (EC 1.1.99.14) [Escherichia coli K-12 glcD, glcE, glcF; Bacillus subtilis subsp. subtilis str. 168 glcD, glcF]
   note: natural substrates
   ids: KEGG R00717; MetaCyc GLYCOLATE-REDUCTASE-RXN,RXN-23229_WOP; SABIO-RK 425; BRENDA BR29285
8. D-xylonate = 2-dehydro-3-deoxy-D-arabinonate + H2O
   enzyme: xylonate dehydratase (EC 4.2.1.82) [Escherichia coli K-12 yagF, yjhG]
   note: natural substrates
   ids: KEGG R02429; MetaCyc XYLONATE-DEHYDRATASE-RXN; SABIO-RK 2364; BRENDA BR48370
Gene names in square brackets are Swiss-Prot proteins with that EC number.

Pathway: D-xylose degradation IV (MetaCyc pathway; reactions matched in BKMS-react)